Caption: Metabolism of cystine and cystine-derived metabolites. Schematic shows cystine uptake via SLC7A11Imported cystine is reduced to cysteine by utilizing NADPH (the reduced form of nicotinamide adenine dinucleotide phosphate). Cysteine is used to synthesize glutathione by combining with glutamate and glycine (shown in the green background). Intracellular cystine can combine with other molecules such as γ-glutamylcysteine (an intermediate of the glutathione pathway) to form γ-glutamylcystine; similarly, cystine can also donate one cysteine to combine with glutathione to form glutathionylcysteiene (shown in the left red background). In addition, these metabolites can be linked to proteins via disulfide bonds (shown in the right red background).
Paper: Thiol profiling in cancer cell lines by HPLC-mass spectrometry. Xiaoguang Liu, et al. STAR Protoc. 2021 Dec 17;2(4):100977. PMC8669100, F1
Pathway figure: Thiol profiling in cancer cell lines by HPLC-mass spectrometry
